Ligand: EFNA3
Organism: Homo sapiens
Protein name: Ephrin-A3

Receptors in cell-cell communication lists:
- EPHA1 (Ephrin type-A receptor 1): listed by Baccin 2019 (via LIANA), CellCall (via LIANA), CellChatDB (via LIANA), CellChatDB v2, CellPhoneDB (via LIANA), CellPhoneDB v5, CellTalkDB, Cellinker (via LIANA), ConnectomeDB2025, EMBRACE (via LIANA), ICELLNET v2, LIANA consensus, LRdb, NicheNet v1, NicheNet v2, OmniPath ligrecextra, Pavlicev 2017, Ramilowski 2015, connectomeDB2020, iTALK; EPHA signalling; cell-cell contact; Signaling by Ephrin; ligand-receptor; Growth factor: Ephrins; plasma membrane ligand; literature supported; PMID 15114347, 24003208, 11114742, 16466970, 22568954, 28589441
- EPHA2 (Ephrin type-A receptor 2): listed by Baccin 2019 (via LIANA), CellCall (via LIANA), CellChatDB (via LIANA), CellChatDB v2, CellPhoneDB (via LIANA), CellPhoneDB v5, CellTalkDB, Cellinker (via LIANA), ConnectomeDB2025, EMBRACE (via LIANA), ICELLNET v2, LIANA consensus, LRdb, NicheNet v1, NicheNet v2, OmniPath ligrecextra, Pavlicev 2017, Ramilowski 2015, connectomeDB2020, iTALK; EPHA signalling; cell-cell contact; Signaling by Ephrin; ligand-receptor; Growth factor: Ephrins; plasma membrane ligand; literature supported; stimulation; PMID 15114347, 24003208, 11114742, 9330863, 12907451, 15777695, 22568954
- EPHA4 (Ephrin type-A receptor 4): listed by Baccin 2019 (via LIANA), CellCall (via LIANA), CellChatDB (via LIANA), CellChatDB v2, CellPhoneDB (via LIANA), CellPhoneDB v5, CellTalkDB, Cellinker (via LIANA), ConnectomeDB2025, EMBRACE (via LIANA), ICELLNET v2, LIANA consensus, LRdb, NicheNet v1, NicheNet v2, OmniPath ligrecextra, Pavlicev 2017, Ramilowski 2015, connectomeDB2020, iTALK; EPHA signalling; cell-cell contact; Signaling by Ephrin; ligand-receptor; Growth factor: Ephrins; plasma membrane ligand; inferred from the human pair; literature supported; stimulation; PMID 15114347, 24003208, 11114742, 9330863, 12496762, 22568954
- EPHA5 (Ephrin type-A receptor 5): listed by Baccin 2019 (via LIANA), CellCall (via LIANA), CellChatDB (via LIANA), CellChatDB v2, CellPhoneDB (via LIANA), CellPhoneDB v5, CellTalkDB, Cellinker (via LIANA), ConnectomeDB2025, EMBRACE (via LIANA), ICELLNET v2, LIANA consensus, LRdb, NicheNet v1, NicheNet v2, OmniPath ligrecextra, Pavlicev 2017, Ramilowski 2015, connectomeDB2020, iTALK; EPHA signalling; cell-cell contact; Signaling by Ephrin; ligand-receptor; Growth factor: Ephrins; plasma membrane ligand; inferred from the human pair; literature supported; stimulation; PMID 15114347, 24003208, 11114742, 9330863, 10516308, 22568954, 23331499, 9576626
- EPHA7 (Ephrin type-A receptor 7): listed by Baccin 2019 (via LIANA), CellCall (via LIANA), CellChatDB (via LIANA), CellChatDB v2, CellPhoneDB (via LIANA), CellPhoneDB v5, CellTalkDB, Cellinker (via LIANA), ConnectomeDB2025, EMBRACE (via LIANA), ICELLNET v2, LIANA consensus, LRdb, NicheNet v1, NicheNet v2, OmniPath ligrecextra, Pavlicev 2017, Ramilowski 2015, connectomeDB2020, iTALK; EPHA signalling; cell-cell contact; Signaling by Ephrin; ligand-receptor; Growth factor: Ephrins; plasma membrane ligand; inferred from the human pair; literature supported; stimulation; PMID 15114347, 24003208, 11114742, 9330863, 10366629, 22568954, 23331499, 9576626
- EPHA8 (Ephrin type-A receptor 8): listed by Baccin 2019 (via LIANA), CellCall (via LIANA), CellChatDB (via LIANA), CellChatDB v2, CellPhoneDB (via LIANA), CellPhoneDB v5, CellTalkDB, Cellinker (via LIANA), ConnectomeDB2025, EMBRACE (via LIANA), ICELLNET v2, LIANA consensus, LRdb, NicheNet v1, NicheNet v2, OmniPath ligrecextra, Pavlicev 2017, Ramilowski 2015, connectomeDB2020, iTALK; EPHA signalling; cell-cell contact; Signaling by Ephrin; ligand-receptor; Growth factor: Ephrins; plasma membrane ligand; inferred from the human pair; literature supported; stimulation; PMID 15114347, 24003208, 11114742, 9330863, 22568954, 23331499, 9576626
- EPHA3 (Ephrin type-A receptor 3): listed by Baccin 2019 (via LIANA), CellCall (via LIANA), CellChatDB (via LIANA), CellChatDB v2, CellPhoneDB v5, CellTalkDB, Cellinker (via LIANA), ConnectomeDB2025, EMBRACE (via LIANA), ICELLNET v2, LIANA consensus, LRdb, NicheNet v1, NicheNet v2, OmniPath ligrecextra, Pavlicev 2017, Ramilowski 2015, connectomeDB2020, iTALK; EPHA signalling; cell-cell contact; Signaling by Ephrin; ligand-receptor; Growth factor: Ephrins; plasma membrane ligand; literature supported; stimulation; PMID 15114347, 24003208, 11114742, 9330863, 22568954, 24348920, 9267020, 23331499, 9195962
- EPHA6 (Ephrin type-A receptor 6): listed by Baccin 2019 (via LIANA), CellCall (via LIANA), CellTalkDB, Cellinker (via LIANA), ConnectomeDB2025, EMBRACE (via LIANA), LIANA consensus, LRdb, NicheNet v1, NicheNet v2, OmniPath ligrecextra, Ramilowski 2015, connectomeDB2020, iTALK; plasma membrane ligand; inferred from the human pair; literature supported; stimulation; PMID 11114742, 9330863, 22568954, 9576626, 23331499
- EPHB1 (Ephrin type-B receptor 1): listed by Baccin 2019 (via LIANA), CellTalkDB, EMBRACE (via LIANA), LIANA consensus, LRdb, NicheNet v1, NicheNet v2, OmniPath ligrecextra, Ramilowski 2015, connectomeDB2020, iTALK; plasma membrane ligand; literature supported; stimulation; PMID 9330863
- EPHB6 (Ephrin type-B receptor 6): listed by CellTalkDB, EMBRACE (via LIANA), LIANA consensus, LRdb, NicheNet v1, OmniPath ligrecextra, Ramilowski 2015, iTALK; putative; predicted; PMID 32196115
- EPHA10 (Ephrin type-A receptor 10): listed by CellTalkDB, Cellinker (via LIANA), ConnectomeDB2025, LIANA consensus, LRdb, NicheNet v2; PMID 11114742, 15777695
- EPHB2 (Ephrin type-B receptor 2): listed by ConnectomeDB2025, NicheNet v1; inferred from the human pair; predicted; PMID 22568954
- EPHB3 (Ephrin type-B receptor 3): listed by NicheNet v1; predicted
- EPHB4 (Ephrin type-B receptor 4): listed by NicheNet v1; predicted
- F8WCM8: listed by OmniPath ligrecextra
- TGFBR1 (TGF-beta receptor type-1): listed by NicheNet v1; predicted